AGN 194204
Rattus norvegicus, Comparative Toxicogenomics Database, MeSH C430898

AGN 194204 results in decreased expression of mRNA:
- Rbp1 (PMID 12576510)
